DBF4: pathway-derived functional interactions
Reactome functional interaction network. Organism: Homo sapiens.

- DBF4 acts on [activation] POLA1, POLA2, POLE, POLE2, POLE3, POLE4, PRIM1, PRIM2.
- DBF4 acts on [catalysis, same complex, shared input] MCM2, MCM3, MCM4, MCM5, MCM6, MCM7.
- DBF4 is acted on by [catalysis] ATR, ATRIP.
- DBF4 is functionally linked, without direction, to [same complex, shared input] CDC45, CDC6, CDK2, CLSPN, MCM10, MCM8, ORC1, ORC2, ORC3, ORC4, ORC5, ORC6, RPA1, RPA2, RPA3, RPA4.
- DBF4 is functionally linked, without direction, to [same complex] CDC7.